KRTAP10-9: innate immunity interactions
Curated in InnateDB. Organism: Homo sapiens.

AES interacts with KRTAP10-9 (physical association). two hybrid, PMID 25416956
ALDH3B1 interacts with KRTAP10-9 (physical association). two hybrid, PMID 25416956
ALPI interacts with KRTAP10-9 (physical association). two hybrid, PMID 25416956